Caption: Biosynthetic pathway of UDP-ManNAc(3NAc)A in P. aeruginosa PAO1 (serotype O5). Abbreviations: AcCoA, acetyl-coenzyme A; CoA, coenzyme A; 2-HG, 2-hydroxyglutarate; α-KG, α-ketoglutarate; NAD+, nicotinamide adenine dinucleotide; NADH, nicotinamide adenine dinucleotide (reduced); PLP, pyridoxal 5′-phosphate; PMP, pyridoxamine 5′-phosphate.
Paper: Structural Analysis of WbpE from Pseudomonas aeruginosa PAO1: A Nucleotide Sugar Aminotransferase Involved in O-antigen Assembly. Angelyn Larkin, et al. Biochemistry. ;49(33):7227-7237. PMC2923267, F1
Pathway figure: Biosynthetic pathway of UDP-ManNAc(3NAc)A in P
